A human disease entry

[Genes]
  (PEHO) ZNHIT3 (zinc finger HIT-type containing 3)

Name of this disease: PEHO syndrome
KEGG disease H02252
Category: Nervous system disease

The PEHO syndrome (progressive encephalopathy with oedema, hypsarrhythmia, and optic atrophy) is a rare autosomal recessive neurodegenerative disorder that presents in infancy with hypotonia, seizures, peripheral oedema, characteristic dysmorphic features, and poor visual response. It is characterized by extreme cerebellar atrophy due to almost total granule neuron loss. A missense mutation in ZNHIT3 was identified as the primary cause of PEHO syndrome.

[Classification]
  Human diseases in ICD-11 classification > 20 Developmental anomalies > LD90  Conditions with disorders of intellectual development as a relevant clinical feature

[Cross-references]
  ICD-11: LD90.Y
  MeSH: C536317
  OMIM: 260565

[References]
  Anttonen AK et al. ZNHIT3 is defective in PEHO syndrome, a severe encephalopathy with cerebellar granule neuron loss. Brain 140:1267-1279 (2017) doi:10.1093/brain/awx040
  Field MJ et al. PEHO and PEHO-like syndromes: report of five Australian cases. Am J Med Genet A 122A:6-12 (2003) doi:10.1002/ajmg.a.20216
